Nutsch2005_phototaxis_noncyc_repellent_dark (BioModels MODEL0403954746) (part 2 of 6)

Publication: PMID 17708428

A quantitative model of the switch cycle of an archaeal flagellar motor and its sensory control, Nutsch et al, Biophys. J. 2005 ( 16192281 ) and del Rosario et al, IET Syst. Biol. 2007 ( 17708428 ). This is the non-cyclic model for spontaneous simulations used in creating Figure 5C of del Rosario 2007. The value plotted in the figure is ks*A_43(t)/max(ks*A_43(t)), where ks is a model parameter. In the figure, the asymmetric model with 10% and 50% increase in parameter R_cw are compared with data for spontaneous, repellent and attractant stimuli.
There are 5 SBML models provided:
spontaneous simulations (all light parameters Iuv, Ibl and Ior are zero)
repellent dark (sensor via SRII but with Ibl = 0)
repellent light (sensor via SRII)
attractant dark (sensor via SRI but with Iuv=Ior=0)
attractant light (sensor via SRI)
The 5 SBML files are "symmetric" models since the parameters in the clockwise and counter-clockwise directions are equal. For the asymmetric simulations in Figure 5c, parameter R_cw must be increased 10% and 50%.
We provide the following Matlab code to plot figure 5c using the
Systems Biology Toolbox:
---- begining of Matlab code
myodeoptions = odeset('AbsTol', 1e-10, 'RelTol', 1e-8);
dark1 = linspace(0, 2, 1000);
lighton = linspace(2, 2+0.02, 100);
dark2 = linspace(2+0.02, 60, 1000);
%for spontaneous, no need to separate since all dark
tspan = [dark1,lighton(2:end),dark2(2:end)];
sbmodspont = SBmodel('Nutsch2005_phototaxis_noncyc_spont.xml');
sbmodrepdark = SBmodel('Nutsch2005_phototaxis_noncyc_rep_dark.xml');
sbmodreplight = SBmodel('Nutsch2005_phototaxis_noncyc_rep_light.xml');
sbmodattdark = SBmodel('Nutsch2005_phototaxis_noncyc_att_dark.xml');
sbmodattlight = SBmodel('Nutsch2005_phototaxis_noncyc_att_light.xml');
R_cw_nominal = SBparameters(sbmodspont, 'R_cw');
R_cw_10inc = R_cw_nominal + 0.1*R_cw_nominal;
R_cw_50inc = R_cw_nominal + 0.5*R_cw_nominal;
sbmodspont10 = SBparameters(sbmodspont, 'R_cw', R_cw_10inc);
sbmodspont50 = SBparameters(sbmodspont, 'R_cw', R_cw_50inc);
clear sbmodspont
sbmodrepdark10 = SBparameters(sbmodrepdark, 'R_cw', R_cw_10inc);
sbmodreplight10 = SBparameters(sbmodreplight, 'R_cw', R_cw_10inc);
sbmodrepdark50 = SBparameters(sbmodrepdark, 'R_cw', R_cw_50inc);
sbmodreplight50 = SBparameters(sbmodreplight, 'R_cw', R_cw_50inc);
clear sbmodrepdark sbmodreplight
sbmodattdark10 = SBparameters(sbmodattdark, 'R_cw', R_cw_10inc);
sbmodattlight10 = SBparameters(sbmodattlight, 'R_cw', R_cw_10inc);
sbmodattdark50 = SBparameters(sbmodattdark, 'R_cw', R_cw_50inc);
sbmodattlight50 = SBparameters(sbmodattlight, 'R_cw', R_cw_50inc);
clear sbmodattdark sbmodattlight
%Asymmetric Spontaneous Simulations, 10% increase in parameter R_cw
sboutput_spont_Rcw10 = SBsimulate(sbmodspont10, 'ode15s', tspan, [], myodeoptions);
%Asymmetric Spontaneous Simulations, 50% increase in parameter R_cw
sboutput_spont_Rcw50 = SBsimulate(sbmodspont50, 'ode15s', tspan, [], myodeoptions);
%Asymmetric Repellent Simulations, 10% increase in parameter R_cw
sboutput_rep_dark1_Rcw10 = SBsimulate(sbmodrepdark10, 'ode15s', dark1, [], myodeoptions);
initcondafterdark1 = sboutput_rep_dark1_Rcw10.statevalues(end,:);
sboutput_rep_light_Rcw10 = SBsimulate(sbmodreplight10, 'ode15s', lighton, initcondafterdark1, myodeoptions);
initcondafterlight = sboutput_rep_light_Rcw10.statevalues(end,:);
sboutput_rep_dark2_Rcw10 = SBsimulate(sbmodrepdark10, 'ode15s', dark2, initcondafterlight, myodeoptions);
%Asymmetric Repellent Simulations, 50% increase in parmaeter R_cw
sboutput_rep_dark1_Rcw50 = SBsimulate(sbmodrepdark50, 'ode15s', dark1, [], myodeoptions);
initcondafterdark1 = sboutput_rep_dark1_Rcw50.statevalues(end,:);
sboutput_rep_light_Rcw50 = SBsimulate(sbmodreplight50, 'ode15s', lighton, initcondafterdark1, myodeoptions);
initcondafterlight = sboutput_rep_light_Rcw50.statevalues(end,:);
sboutput_rep_dark2_Rcw50 = SBsimulate(sbmodrepdark50, 'ode15s', dark2, initcondafterlight, myodeoptions);
%Asymmetric Attractant Simulations, 10% increase in parameter R_cw
sboutput_att_dark1_Rcw10 = SBsimulate(sbmodattdark10, 'ode15s', dark1, [], myodeoptions);
initcondafterdark1 = sboutput_att_dark1_Rcw10.statevalues(end,:);
sboutput_att_light_Rcw10 = SBsimulate(sbmodattlight10, 'ode15s', lighton, initcondafterdark1, myodeoptions);
initcondafterlight = sboutput_att_light_Rcw10.statevalues(end,:);
sboutput_att_dark2_Rcw10 = SBsimulate(sbmodattdark10, 'ode15s', dark2, initcondafterlight, myodeoptions);
%Asymmetric Attractant Simulations, 50% increase in parameter R_cw
sboutput_att_dark1_Rcw50 = SBsimulate(sbmodattdark50, 'ode15s', dark1, [], myodeoptions);
initcondafterdark1 = sboutput_att_dark1_Rcw50.statevalues(end,:);
sboutput_att_light_Rcw50 = SBsimulate(sbmodattlight50, 'ode15s', lighton, initcondafterdark1, myodeoptions);
initcondafterlight = sboutput_att_light_Rcw50.statevalues(end,:);
sboutput_att_dark2_Rcw50 = SBsimulate(sbmodattdark50, 'ode15s', dark2, initcondafterlight, myodeoptions);
A44cwindex = stateindexSB(sbmodspont10, 'A_cw43');
A44ccwindex = stateindexSB(sbmodspont10, 'A_ccw43');
ks_cw = SBparameters(sbmodspont10, 'ks_cw');
ks_cc = SBparameters(sbmodspont10, 'ks_cc');
yfig5cspontRcw10 = (sboutput_spont_Rcw10.statevalues(:, A44cwindex)*ks_cw + sboutput_spont_Rcw10.statevalues(:, A44ccwindex)*ks_cc) / ...
max(sboutput_spont_Rcw10.statevalues(:, A44cwindex)*ks_cw + sboutput_spont_Rcw10.statevalues(:, A44ccwindex)*ks_cc);
yfig5cspontRcw50 = (sboutput_spont_Rcw50.statevalues(:, A44cwindex)*ks_cw + sboutput_spont_Rcw50.statevalues(:, A44ccwindex)*ks_cc) / ...
max(sboutput_spont_Rcw50.statevalues(:, A44cwindex)*ks_cw + sboutput_spont_Rcw50.statevalues(:, A44ccwindex)*ks_cc);
A44cwindex = stateindexSB(sbmodrepdark10, 'A_cw43');
A44ccwindex = stateindexSB(sbmodrepdark10, 'A_ccw43');
ks_cw = SBparameters(sbmodrepdark10, 'ks_cw');
ks_cc = SBparameters(sbmodrepdark10, 'ks_cc');
tfig5crepRcw10 = [sboutput_rep_dark1_Rcw10.time(:)', sboutput_rep_light_Rcw10.time(:)', sboutput_rep_dark2_Rcw10.time(:)'];
A44cwrepRcw10 = [sboutput_rep_dark1_Rcw10.statevalues(:, A44cwindex);
sboutput_rep_light_Rcw10.statevalues(:, A44cwindex);
sboutput_rep_dark2_Rcw10.statevalues(:, A44cwindex)];
A44ccwrepRcw10 = [sboutput_rep_dark1_Rcw10.statevalues(:, A44ccwindex);
sboutput_rep_light_Rcw10.statevalues(:, A44ccwindex);
sboutput_rep_dark2_Rcw10.statevalues(:, A44ccwindex)];
yfig5crepRcw10 = (A44cwrepRcw10*ks_cw + A44ccwrepRcw10*ks_cc) / ...
max(A44cwrepRcw10*ks_cw + A44ccwrepRcw10*ks_cc);
tfig5crepRcw50 = [sboutput_rep_dark1_Rcw50.time(:)', sboutput_rep_light_Rcw50.time(:)', sboutput_rep_dark2_Rcw50.time(:)'];
A44cwrepRcw50 = [sboutput_rep_dark1_Rcw50.statevalues(:, A44cwindex);
sboutput_rep_light_Rcw50.statevalues(:, A44cwindex);
sboutput_rep_dark2_Rcw50.statevalues(:, A44cwindex)];
A44ccwrepRcw50 = [sboutput_rep_dark1_Rcw50.statevalues(:, A44ccwindex);
sboutput_rep_light_Rcw50.statevalues(:, A44ccwindex);
sboutput_rep_dark2_Rcw50.statevalues(:, A44ccwindex)];
yfig5crepRcw50 = (A44cwrepRcw50*ks_cw + A44ccwrepRcw50*ks_cc) / ...
max(A44cwrepRcw50*ks_cw + A44ccwrepRcw50*ks_cc);
A44cwindex = stateindexSB(sbmodattdark10, 'A_cw43');
A44ccwindex = stateindexSB(sbmodattdark10, 'A_ccw43');
ks_cw = SBparameters(sbmodattdark10, 'ks_cw');
ks_cc = SBparameters(sbmodattdark10, 'ks_cc');
tfig5cattRcw10 = [sboutput_att_dark1_Rcw10.time(:)', sboutput_att_light_Rcw10.time(:)', sboutput_att_dark2_Rcw10.time(:)'];
A44cwattRcw10 = [sboutput_att_dark1_Rcw10.statevalues(:, A44cwindex);
sboutput_att_light_Rcw10.statevalues(:, A44cwindex);
sboutput_att_dark2_Rcw10.statevalues(:, A44cwindex)];
A44ccwattRcw10 = [sboutput_att_dark1_Rcw10.statevalues(:, A44ccwindex);
sboutput_att_light_Rcw10.statevalues(:, A44ccwindex);
sboutput_att_dark2_Rcw10.statevalues(:, A44ccwindex)];
yfig5cattRcw10 = (A44cwattRcw10*ks_cw + A44ccwattRcw10*ks_cc) / ...
max(A44cwattRcw10*ks_cw + A44ccwattRcw10*ks_cc);
tfig5cattRcw50 = [sboutput_att_dark1_Rcw50.time(:)', sboutput_att_light_Rcw50.time(:)', sboutput_att_dark2_Rcw50.time(:)'];
A44cwattRcw50 = [sboutput_att_dark1_Rcw50.statevalues(:, A44cwindex);
sboutput_att_light_Rcw50.statevalues(:, A44cwindex);
sboutput_att_dark2_Rcw50.statevalues(:, A44cwindex)];
A44ccwattRcw50 = [sboutput_att_dark1_Rcw50.statevalues(:, A44ccwindex);
sboutput_att_light_Rcw50.statevalues(:, A44ccwindex);
sboutput_att_dark2_Rcw50.statevalues(:, A44ccwindex)];
yfig5cattRcw50 = (A44cwattRcw50*ks_cw + A44ccwattRcw50*ks_cc) / ...
max(A44cwattRcw50*ks_cw + A44ccwattRcw50*ks_cc);
figure
plot(tfig5crepRcw10, yfig5crepRcw10, 'y', 'linewidth', 2)
hold on
plot(tfig5crepRcw50, yfig5crepRcw50, 'k')
legend('R_{cw} increased 10%', 'R_{cw} increased 50%')
plot(sboutput_spont_Rcw10.time, yfig5cspontRcw10, 'y', 'linewidth', 2)
plot(sboutput_spont_Rcw50.time, yfig5cspontRcw50, 'k')
plot(tfig5cattRcw10, yfig5cattRcw10, 'y', 'linewidth', 2)
plot(tfig5cattRcw50, yfig5cattRcw50, 'k')
grid on
myaxis = axis; axis([0 60 0 1.2])
text(1, 1.1, 'repellent'); text(10, 1.1, 'spontaneous'); text(25, 1.1, 'attractant')
xlabel('time, s'); y

73. R_cw36ass: R_cw36 => R_cw37
   modifier: CheYP_cw (raises the rate)
   rate = CheYP_cw * R_cw36 * (44 - 36) * kassR_cw
   with kassR_cw = 0.5341
74. R_ccw36ass: R_ccw36 => R_ccw37
   modifier: CheYP_ccw (raises the rate)
   rate = CheYP_ccw * R_ccw36 * (44 - 36) * kassR_cc
   with kassR_cc = 0.5341
75. R_cw37ass: R_cw37 => R_cw38
   modifier: CheYP_cw (raises the rate)
   rate = CheYP_cw * R_cw37 * (44 - 37) * kassR_cw
   with kassR_cw = 0.5341
76. R_ccw37ass: R_ccw37 => R_ccw38
   modifier: CheYP_ccw (raises the rate)
   rate = CheYP_ccw * R_ccw37 * (44 - 37) * kassR_cc
   with kassR_cc = 0.5341
77. R_cw38ass: R_cw38 => R_cw39
   modifier: CheYP_cw (raises the rate)
   rate = CheYP_cw * R_cw38 * (44 - 38) * kassR_cw
   with kassR_cw = 0.5341
78. R_ccw38ass: R_ccw38 => R_ccw39
   modifier: CheYP_ccw (raises the rate)
   rate = CheYP_ccw * R_ccw38 * (44 - 38) * kassR_cc
   with kassR_cc = 0.5341
79. R_cw39ass: R_cw39 => R_cw40
   modifier: CheYP_cw (raises the rate)
   rate = CheYP_cw * R_cw39 * (44 - 39) * kassR_cw
   with kassR_cw = 0.5341
80. R_ccw39ass: R_ccw39 => R_ccw40
   modifier: CheYP_ccw (raises the rate)
   rate = CheYP_ccw * R_ccw39 * (44 - 39) * kassR_cc
   with kassR_cc = 0.5341
81. R_cw40ass: R_cw40 => R_cw41
   modifier: CheYP_cw (raises the rate)
   rate = CheYP_cw * R_cw40 * (44 - 40) * kassR_cw
   with kassR_cw = 0.5341
82. R_ccw40ass: R_ccw40 => R_ccw41
   modifier: CheYP_ccw (raises the rate)
   rate = CheYP_ccw * R_ccw40 * (44 - 40) * kassR_cc
   with kassR_cc = 0.5341
83. R_cw41ass: R_cw41 => R_cw42
   modifier: CheYP_cw (raises the rate)
   rate = CheYP_cw * R_cw41 * (44 - 41) * kassR_cw
   with kassR_cw = 0.5341
84. R_ccw41ass: R_ccw41 => R_ccw42
   modifier: CheYP_ccw (raises the rate)
   rate = CheYP_ccw * R_ccw41 * (44 - 41) * kassR_cc
   with kassR_cc = 0.5341
85. R_cw42ass: R_cw42 => R_cw43
   modifier: CheYP_cw (raises the rate)
   rate = CheYP_cw * R_cw42 * (44 - 42) * kassR_cw
   with kassR_cw = 0.5341
86. R_ccw42ass: R_ccw42 => R_ccw43
   modifier: CheYP_ccw (raises the rate)
   rate = CheYP_ccw * R_ccw42 * (44 - 42) * kassR_cc
   with kassR_cc = 0.5341
87. R_cw43ass: R_cw43 => R_cw44
   modifier: CheYP_cw (raises the rate)
   rate = CheYP_cw * R_cw43 * (44 - 43) * kassR_cw
   with kassR_cw = 0.5341
88. R_ccw43ass: R_ccw43 => R_ccw44
   modifier: CheYP_ccw (raises the rate)
   rate = CheYP_ccw * R_ccw43 * (44 - 43) * kassR_cc
   with kassR_cc = 0.5341
89. R_cw1diss: R_cw1 => R_cw0
   rate = R_cw1 * 1 * kdissR_cw
   with kdissR_cw = 0.9314
90. R_ccw1diss: R_ccw1 => R_ccw0
   rate = R_ccw1 * 1 * kdissR_cc
   with kdissR_cc = 0.9314
91. R_cw2diss: R_cw2 => R_cw1
   rate = R_cw2 * 2 * kdissR_cw
   with kdissR_cw = 0.9314
92. R_ccw2diss: R_ccw2 => R_ccw1
   rate = R_ccw2 * 2 * kdissR_cc
   with kdissR_cc = 0.9314
93. R_cw3diss: R_cw3 => R_cw2
   rate = R_cw3 * 3 * kdissR_cw
   with kdissR_cw = 0.9314
94. R_ccw3diss: R_ccw3 => R_ccw2
   rate = R_ccw3 * 3 * kdissR_cc
   with kdissR_cc = 0.9314
95. R_cw4diss: R_cw4 => R_cw3
   rate = R_cw4 * 4 * kdissR_cw
   with kdissR_cw = 0.9314
96. R_ccw4diss: R_ccw4 => R_ccw3
   rate = R_ccw4 * 4 * kdissR_cc
   with kdissR_cc = 0.9314
97. R_cw5diss: R_cw5 => R_cw4
   rate = R_cw5 * 5 * kdissR_cw
   with kdissR_cw = 0.9314
98. R_ccw5diss: R_ccw5 => R_ccw4
   rate = R_ccw5 * 5 * kdissR_cc
   with kdissR_cc = 0.9314
99. R_cw6diss: R_cw6 => R_cw5
   rate = R_cw6 * 6 * kdissR_cw
   with kdissR_cw = 0.9314
100. R_ccw6diss: R_ccw6 => R_ccw5
   rate = R_ccw6 * 6 * kdissR_cc
   with kdissR_cc = 0.9314
101. R_cw7diss: R_cw7 => R_cw6
   rate = R_cw7 * 7 * kdissR_cw
   with kdissR_cw = 0.9314
102. R_ccw7diss: R_ccw7 => R_ccw6
   rate = R_ccw7 * 7 * kdissR_cc
   with kdissR_cc = 0.9314
103. R_cw8diss: R_cw8 => R_cw7
   rate = R_cw8 * 8 * kdissR_cw
   with kdissR_cw = 0.9314
104. R_ccw8diss: R_ccw8 => R_ccw7
   rate = R_ccw8 * 8 * kdissR_cc
   with kdissR_cc = 0.9314
105. R_cw9diss: R_cw9 => R_cw8
   rate = R_cw9 * 9 * kdissR_cw
   with kdissR_cw = 0.9314
106. R_ccw9diss: R_ccw9 => R_ccw8
   rate = R_ccw9 * 9 * kdissR_cc
   with kdissR_cc = 0.9314
107. R_cw10diss: R_cw10 => R_cw9
   rate = R_cw10 * 10 * kdissR_cw
   with kdissR_cw = 0.9314
108. R_ccw10diss: R_ccw10 => R_ccw9
   rate = R_ccw10 * 10 * kdissR_cc
   with kdissR_cc = 0.9314
109. R_cw11diss: R_cw11 => R_cw10
   rate = R_cw11 * 11 * kdissR_cw
   with kdissR_cw = 0.9314
110. R_ccw11diss: R_ccw11 => R_ccw10
   rate = R_ccw11 * 11 * kdissR_cc
   with kdissR_cc = 0.9314
111. R_cw12diss: R_cw12 => R_cw11
   rate = R_cw12 * 12 * kdissR_cw
   with kdissR_cw = 0.9314
112. R_ccw12diss: R_ccw12 => R_ccw11
   rate = R_ccw12 * 12 * kdissR_cc
   with kdissR_cc = 0.9314
113. R_cw13diss: R_cw13 => R_cw12
   rate = R_cw13 * 13 * kdissR_cw
   with kdissR_cw = 0.9314
114. R_ccw13diss: R_ccw13 => R_ccw12
   rate = R_ccw13 * 13 * kdissR_cc
   with kdissR_cc = 0.9314
115. R_cw14diss: R_cw14 => R_cw13
   rate = R_cw14 * 14 * kdissR_cw
   with kdissR_cw = 0.9314
116. R_ccw14diss: R_ccw14 => R_ccw13
   rate = R_ccw14 * 14 * kdissR_cc
   with kdissR_cc = 0.9314
117. R_cw15diss: R_cw15 => R_cw14
   rate = R_cw15 * 15 * kdissR_cw
   with kdissR_cw = 0.9314
118. R_ccw15diss: R_ccw15 => R_ccw14
   rate = R_ccw15 * 15 * kdissR_cc
   with kdissR_cc = 0.9314
119. R_cw16diss: R_cw16 => R_cw15
   rate = R_cw16 * 16 * kdissR_cw
   with kdissR_cw = 0.9314
120. R_ccw16diss: R_ccw16 => R_ccw15
   rate = R_ccw16 * 16 * kdissR_cc
   with kdissR_cc = 0.9314
121. R_cw17diss: R_cw17 => R_cw16
   rate = R_cw17 * 17 * kdissR_cw
   with kdissR_cw = 0.9314
122. R_ccw17diss: R_ccw17 => R_ccw16
   rate = R_ccw17 * 17 * kdissR_cc
   with kdissR_cc = 0.9314
123. R_cw18diss: R_cw18 => R_cw17
   rate = R_cw18 * 18 * kdissR_cw
   with kdissR_cw = 0.9314
124. R_ccw18diss: R_ccw18 => R_ccw17
   rate = R_ccw18 * 18 * kdissR_cc
   with kdissR_cc = 0.9314
125. R_cw19diss: R_cw19 => R_cw18
   rate = R_cw19 * 19 * kdissR_cw
   with kdissR_cw = 0.9314
126. R_ccw19diss: R_ccw19 => R_ccw18
   rate = R_ccw19 * 19 * kdissR_cc
   with kdissR_cc = 0.9314
127. R_cw20diss: R_cw20 => R_cw19
   rate = R_cw20 * 20 * kdissR_cw
   with kdissR_cw = 0.9314
128. R_ccw20diss: R_ccw20 => R_ccw19
   rate = R_ccw20 * 20 * kdissR_cc
   with kdissR_cc = 0.9314
129. R_cw21diss: R_cw21 => R_cw20
   rate = R_cw21 * 21 * kdissR_cw
   with kdissR_cw = 0.9314
130. R_ccw21diss: R_ccw21 => R_ccw20
   rate = R_ccw21 * 21 * kdissR_cc
   with kdissR_cc = 0.9314
131. R_cw22diss: R_cw22 => R_cw21
   rate = R_cw22 * 22 * kdissR_cw
   with kdissR_cw = 0.9314
132. R_ccw22diss: R_ccw22 => R_ccw21
   rate = R_ccw22 * 22 * kdissR_cc
   with kdissR_cc = 0.9314
133. R_cw23diss: R_cw23 => R_cw22
   rate = R_cw23 * 23 * kdissR_cw
   with kdissR_cw = 0.9314
134. R_ccw23diss: R_ccw23 => R_ccw22
   rate = R_ccw23 * 23 * kdissR_cc
   with kdissR_cc = 0.9314
135. R_cw24diss: R_cw24 => R_cw23
   rate = R_cw24 * 24 * kdissR_cw
   with kdissR_cw = 0.9314
136. R_ccw24diss: R_ccw24 => R_ccw23
   rate = R_ccw24 * 24 * kdissR_cc
   with kdissR_cc = 0.9314
137. R_cw25diss: R_cw25 => R_cw24
   rate = R_cw25 * 25 * kdissR_cw
   with kdissR_cw = 0.9314
138. R_ccw25diss: R_ccw25 => R_ccw24
   rate = R_ccw25 * 25 * kdissR_cc
   with kdissR_cc = 0.9314
139. R_cw26diss: R_cw26 => R_cw25
   rate = R_cw26 * 26 * kdissR_cw
   with kdissR_cw = 0.9314
140. R_ccw26diss: R_ccw26 => R_ccw25
   rate = R_ccw26 * 26 * kdissR_cc
   with kdissR_cc = 0.9314
141. R_cw27diss: R_cw27 => R_cw26
   rate = R_cw27 * 27 * kdissR_cw
   with kdissR_cw = 0.9314
142. R_ccw27diss: R_ccw27 => R_ccw26
   rate = R_ccw27 * 27 * kdissR_cc
   with kdissR_cc = 0.9314
143. R_cw28diss: R_cw28 => R_cw27
   rate = R_cw28 * 28 * kdissR_cw
   with kdissR_cw = 0.9314
144. R_ccw28diss: R_ccw28 => R_ccw27
   rate = R_ccw28 * 28 * kdissR_cc
   with kdissR_cc = 0.9314
145. R_cw29diss: R_cw29 => R_cw28
   rate = R_cw29 * 29 * kdissR_cw
   with kdissR_cw = 0.9314
146. R_ccw29diss: R_ccw29 => R_ccw28
   rate = R_ccw29 * 29 * kdissR_cc
   with kdissR_cc = 0.9314
147. R_cw30diss: R_cw30 => R_cw29
   rate = R_cw30 * 30 * kdissR_cw
   with kdissR_cw = 0.9314
148. R_ccw30diss: R_ccw30 => R_ccw29
   rate = R_ccw30 * 30 * kdissR_cc
   with kdissR_cc = 0.9314
149. R_cw31diss: R_cw31 => R_cw30
   rate = R_cw31 * 31 * kdissR_cw
   with kdissR_cw = 0.9314
150. R_ccw31diss: R_ccw31 => R_ccw30
   rate = R_ccw31 * 31 * kdissR_cc
   with kdissR_cc = 0.9314
151. R_cw32diss: R_cw32 => R_cw31
   rate = R_cw32 * 32 * kdissR_cw
   with kdissR_cw = 0.9314
152. R_ccw32diss: R_ccw32 => R_ccw31
   rate = R_ccw32 * 32 * kdissR_cc
   with kdissR_cc = 0.9314
153. R_cw33diss: R_cw33 => R_cw32
   rate = R_cw33 * 33 * kdissR_cw
   with kdissR_cw = 0.9314
154. R_ccw33diss: R_ccw33 => R_ccw32
   rate = R_ccw33 * 33 * kdissR_cc
   with kdissR_cc = 0.9314
155. R_cw34diss: R_cw34 => R_cw33
   rate = R_cw34 * 34 * kdissR_cw
   with kdissR_cw = 0.9314
156. R_ccw34diss: R_ccw34 => R_ccw33
   rate = R_ccw34 * 34 * kdissR_cc
   with kdissR_cc = 0.9314
157. R_cw35diss: R_cw35 => R_cw34
   rate = R_cw35 * 35 * kdissR_cw
   with kdissR_cw = 0.9314
158. R_ccw35diss: R_ccw35 => R_ccw34
   rate = R_ccw35 * 35 * kdissR_cc
   with kdissR_cc = 0.9314
159. R_cw36diss: R_cw36 => R_cw35
   rate = R_cw36 * 36 * kdissR_cw
   with kdissR_cw = 0.9314
160. R_ccw36diss: R_ccw36 => R_ccw35
   rate = R_ccw36 * 36 * kdissR_cc
   with kdissR_cc = 0.9314
161. R_cw37diss: R_cw37 => R_cw36
   rate = R_cw37 * 37 * kdissR_cw
   with kdissR_cw = 0.9314
162. R_ccw37diss: R_ccw37 => R_ccw36
   rate = R_ccw37 * 37 * kdissR_cc
   with kdissR_cc = 0.9314
163. R_cw38diss: R_cw38 => R_cw37
   rate = R_cw38 * 38 * kdissR_cw
   with kdissR_cw = 0.9314
164. R_ccw38diss: R_ccw38 => R_ccw37
   rate = R_ccw38 * 38 * kdissR_cc
   with kdissR_cc = 0.9314
165. R_cw39diss: R_cw39 => R_cw38
   rate = R_cw39 * 39 * kdissR_cw
   with kdissR_cw = 0.9314
166. R_ccw39diss: R_ccw39 => R_ccw38
   rate = R_ccw39 * 39 * kdissR_cc
   with kdissR_cc = 0.9314
167. R_cw40diss: R_cw40 => R_cw39
   rate = R_cw40 * 40 * kdissR_cw
   with kdissR_cw = 0.9314
168. R_ccw40diss: R_ccw40 => R_ccw39
   rate = R_ccw40 * 40 * kdissR_cc
   with kdissR_cc = 0.9314
169. R_cw41diss: R_cw41 => R_cw40
   rate = R_cw41 * 41 * kdissR_cw
   with kdissR_cw = 0.9314
170. R_ccw41diss: R_ccw41 => R_ccw40
   rate = R_ccw41 * 41 * kdissR_cc
   with kdissR_cc = 0.9314
171. R_cw42diss: R_cw42 => R_cw41
   rate = R_cw42 * 42 * kdissR_cw
   with kdissR_cw = 0.9314
172. R_ccw42diss: R_ccw42 => R_ccw41
   rate = R_ccw42 * 42 * kdissR_cc
   with kdissR_cc = 0.9314
173. R_cw43diss: R_cw43 => R_cw42
   rate = R_cw43 * 43 * kdissR_cw
   with kdissR_cw = 0.9314
174. R_ccw43diss: R_ccw43 => R_ccw42
   rate = R_ccw43 * 43 * kdissR_cc
   with kdissR_cc = 0.9314
175. R_cw44diss: R_cw44 => R_cw43
   rate = R_cw44 * 44 * kdissR_cw
   with kdissR_cw = 0.9314
176. R_ccw44diss: R_ccw44 => R_ccw43
   rate = R_ccw44 * 44 * kdissR_cc
   with kdissR_cc = 0.9314
177. R_cw0toC_cw0: R_cw0 => C_cw0
   rate = R_cw0 * k10_cw * exp(0 * R_cw)
   with k10_cw = 810000, R_cw = 0.6
178. R_ccw0toC_ccw0: R_ccw0 => C_ccw0
   rate = R_ccw0 * k10_cc * exp(0 * R_cc)
   with k10_cc = 810000, R_cc = 0.6
179. R_cw1toC_cw1: R_cw1 => C_cw1
   rate = R_cw1 * k10_cw * exp((-1) * R_cw)
   with k10_cw = 810000, R_cw = 0.6
180. R_ccw1toC_ccw1: R_ccw1 => C_ccw1
   rate = R_ccw1 * k10_cc * exp((-1) * R_cc)
   with k10_cc = 810000, R_cc = 0.6
181. R_cw2toC_cw2: R_cw2 => C_cw2
   rate = R_cw2 * k10_cw * exp((-2) * R_cw)
   with k10_cw = 810000, R_cw = 0.6
182. R_ccw2toC_ccw2: R_ccw2 => C_ccw2
   rate = R_ccw2 * k10_cc * exp((-2) * R_cc)
   with k10_cc = 810000, R_cc = 0.6
183. R_cw3toC_cw3: R_cw3 => C_cw3
   rate = R_cw3 * k10_cw * exp((-3) * R_cw)
   with k10_cw = 810000, R_cw = 0.6
184. R_ccw3toC_ccw3: R_ccw3 => C_ccw3
   rate = R_ccw3 * k10_cc * exp((-3) * R_cc)
   with k10_cc = 810000, R_cc = 0.6
185. R_cw4toC_cw4: R_cw4 => C_cw4
   rate = R_cw4 * k10_cw * exp((-4) * R_cw)
   with k10_cw = 810000, R_cw = 0.6
186. R_ccw4toC_ccw4: R_ccw4 => C_ccw4
   rate = R_ccw4 * k10_cc * exp((-4) * R_cc)
   with k10_cc = 810000, R_cc = 0.6
187. R_cw5toC_cw5: R_cw5 => C_cw5
   rate = R_cw5 * k10_cw * exp((-5) * R_cw)
   with k10_cw = 810000, R_cw = 0.6
188. R_ccw5toC_ccw5: R_ccw5 => C_ccw5
   rate = R_ccw5 * k10_cc * exp((-5) * R_cc)
   with k10_cc = 810000, R_cc = 0.6
189. R_cw6toC_cw6: R_cw6 => C_cw6
   rate = R_cw6 * k10_cw * exp((-6) * R_cw)
   with k10_cw = 810000, R_cw = 0.6
190. R_ccw6toC_ccw6: R_ccw6 => C_ccw6
   rate = R_ccw6 * k10_cc * exp((-6) * R_cc)
   with k10_cc = 810000, R_cc = 0.6
191. R_cw7toC_cw7: R_cw7 => C_cw7
   rate = R_cw7 * k10_cw * exp((-7) * R_cw)
   with k10_cw = 810000, R_cw = 0.6
192. R_ccw7toC_ccw7: R_ccw7 => C_ccw7
   rate = R_ccw7 * k10_cc * exp((-7) * R_cc)
   with k10_cc = 810000, R_cc = 0.6
193. R_cw8toC_cw8: R_cw8 => C_cw8
   rate = R_cw8 * k10_cw * exp((-8) * R_cw)
   with k10_cw = 810000, R_cw = 0.6
194. R_ccw8toC_ccw8: R_ccw8 => C_ccw8
   rate = R_ccw8 * k10_cc * exp((-8) * R_cc)
   with k10_cc = 810000, R_cc = 0.6
195. R_cw9toC_cw9: R_cw9 => C_cw9
   rate = R_cw9 * k10_cw * exp((-9) * R_cw)
   with k10_cw = 810000, R_cw = 0.6
196. R_ccw9toC_ccw9: R_ccw9 => C_ccw9
   rate = R_ccw9 * k10_cc * exp((-9) * R_cc)
   with k10_cc = 810000, R_cc = 0.6
197. R_cw10toC_cw10: R_cw10 => C_cw10
   rate = R_cw10 * k10_cw * exp((-10) * R_cw)
   with k10_cw = 810000, R_cw = 0.6
198. R_ccw10toC_ccw10: R_ccw10 => C_ccw10
   rate = R_ccw10 * k10_cc * exp((-10) * R_cc)
   with k10_cc = 810000, R_cc = 0.6
199. R_cw11toC_cw11: R_cw11 => C_cw11
   rate = R_cw11 * k10_cw * exp((-11) * R_cw)
   with k10_cw = 810000, R_cw = 0.6
200. R_ccw11toC_ccw11: R_ccw11 => C_ccw11
   rate = R_ccw11 * k10_cc * exp((-11) * R_cc)
   with k10_cc = 810000, R_cc = 0.6
201. R_cw12toC_cw12: R_cw12 => C_cw12
   rate = R_cw12 * k10_cw * exp((-12) * R_cw)
   with k10_cw = 810000, R_cw = 0.6
202. R_ccw12toC_ccw12: R_ccw12 => C_ccw12
   rate = R_ccw12 * k10_cc * exp((-12) * R_cc)
   with k10_cc = 810000, R_cc = 0.6
203. R_cw13toC_cw13: R_cw13 => C_cw13
   rate = R_cw13 * k10_cw * exp((-13) * R_cw)
   with k10_cw = 810000, R_cw = 0.6
204. R_ccw13toC_ccw13: R_ccw13 => C_ccw13
   rate = R_ccw13 * k10_cc * exp((-13) * R_cc)
   with k10_cc = 810000, R_cc = 0.6
205. R_cw14toC_cw14: R_cw14 => C_cw14
   rate = R_cw14 * k10_cw * exp((-14) * R_cw)
   with k10_cw = 810000, R_cw = 0.6
206. R_ccw14toC_ccw14: R_ccw14 => C_ccw14
   rate = R_ccw14 * k10_cc * exp((-14) * R_cc)
   with k10_cc = 810000, R_cc = 0.6
207. R_cw15toC_cw15: R_cw15 => C_cw15
   rate = R_cw15 * k10_cw * exp((-15) * R_cw)
   with k10_cw = 810000, R_cw = 0.6
208. R_ccw15toC_ccw15: R_ccw15 => C_ccw15
   rate = R_ccw15 * k10_cc * exp((-15) * R_cc)
   with k10_cc = 810000, R_cc = 0.6
209. R_cw16toC_cw16: R_cw16 => C_cw16
   rate = R_cw16 * k10_cw * exp((-16) * R_cw)
   with k10_cw = 810000, R_cw = 0.6
210. R_ccw16toC_ccw16: R_ccw16 => C_ccw16
   rate = R_ccw16 * k10_cc * exp((-16) * R_cc)
   with k10_cc = 810000, R_cc = 0.6
211. R_cw17toC_cw17: R_cw17 => C_cw17
   rate = R_cw17 * k10_cw * exp((-17) * R_cw)
   with k10_cw = 810000, R_cw = 0.6
212. R_ccw17toC_ccw17: R_ccw17 => C_ccw17
   rate = R_ccw17 * k10_cc * exp((-17) * R_cc)
   with k10_cc = 810000, R_cc = 0.6
213. R_cw18toC_cw18: R_cw18 => C_cw18
   rate = R_cw18 * k10_cw * exp((-18) * R_cw)
   with k10_cw = 810000, R_cw = 0.6
214. R_ccw18toC_ccw18: R_ccw18 => C_ccw18
   rate = R_ccw18 * k10_cc * exp((-18) * R_cc)
   with k10_cc = 810000, R_cc = 0.6
215. R_cw19toC_cw19: R_cw19 => C_cw19
   rate = R_cw19 * k10_cw * exp((-19) * R_cw)
   with k10_cw = 810000, R_cw = 0.6
216. R_ccw19toC_ccw19: R_ccw19 => C_ccw19
   rate = R_ccw19 * k10_cc * exp((-19) * R_cc)
   with k10_cc = 810000, R_cc = 0.6
217. R_cw20toC_cw20: R_cw20 => C_cw20
   rate = R_cw20 * k10_cw * exp((-20) * R_cw)
   with k10_cw = 810000, R_cw = 0.6
218. R_ccw20toC_ccw20: R_ccw20 => C_ccw20
   rate = R_ccw20 * k10_cc * exp((-20) * R_cc)
   with k10_cc = 810000, R_cc = 0.6
219. R_cw21toC_cw21: R_cw21 => C_cw21
   rate = R_cw21 * k10_cw * exp((-21) * R_cw)
   with k10_cw = 810000, R_cw = 0.6
220. R_ccw21toC_ccw21: R_ccw21 => C_ccw21
   rate = R_ccw21 * k10_cc * exp((-21) * R_cc)
   with k10_cc = 810000, R_cc = 0.6
221. R_cw22toC_cw22: R_cw22 => C_cw22
   rate = R_cw22 * k10_cw * exp((-22) * R_cw)
   with k10_cw = 810000, R_cw = 0.6
222. R_ccw22toC_ccw22: R_ccw22 => C_ccw22
   rate = R_ccw22 * k10_cc * exp((-22) * R_cc)
   with k10_cc = 810000, R_cc = 0.6
223. R_cw23toC_cw23: R_cw23 => C_cw23
   rate = R_cw23 * k10_cw * exp((-23) * R_cw)
   with k10_cw = 810000, R_cw = 0.6
224. R_ccw23toC_ccw23: R_ccw23 => C_ccw23
   rate = R_ccw23 * k10_cc * exp((-23) * R_cc)
   with k10_cc = 810000, R_cc = 0.6
225. R_cw24toC_cw24: R_cw24 => C_cw24
   rate = R_cw24 * k10_cw * exp((-24) * R_cw)
   with k10_cw = 810000, R_cw = 0.6
226. R_ccw24toC_ccw24: R_ccw24 => C_ccw24
   rate = R_ccw24 * k10_cc * exp((-24) * R_cc)
   with k10_cc = 810000, R_cc = 0.6
227. R_cw25toC_cw25: R_cw25 => C_cw25
   rate = R_cw25 * k10_cw * exp((-25) * R_cw)
   with k10_cw = 810000, R_cw = 0.6
228. R_ccw25toC_ccw25: R_ccw25 => C_ccw25
   rate = R_ccw25 * k10_cc * exp((-25) * R_cc)
   with k10_cc = 810000, R_cc = 0.6
229. R_cw26toC_cw26: R_cw26 => C_cw26
   rate = R_cw26 * k10_cw * exp((-26) * R_cw)
   with k10_cw = 810000, R_cw = 0.6
230. R_ccw26toC_ccw26: R_ccw26 => C_ccw26
   rate = R_ccw26 * k10_cc * exp((-26) * R_cc)
   with k10_cc = 810000, R_cc = 0.6
231. R_cw27toC_cw27: R_cw27 => C_cw27
   rate = R_cw27 * k10_cw * exp((-27) * R_cw)
   with k10_cw = 810000, R_cw = 0.6
232. R_ccw27toC_ccw27: R_ccw27 => C_ccw27
   rate = R_ccw27 * k10_cc * exp((-27) * R_cc)
   with k10_cc = 810000, R_cc = 0.6
233. R_cw28toC_cw28: R_cw28 => C_cw28
   rate = R_cw28 * k10_cw * exp((-28) * R_cw)
   with k10_cw = 810000, R_cw = 0.6
234. R_ccw28toC_ccw28: R_ccw28 => C_ccw28
   rate = R_ccw28 * k10_cc * exp((-28) * R_cc)
   with k10_cc = 810000, R_cc = 0.6
235. R_cw29toC_cw29: R_cw29 => C_cw29
   rate = R_cw29 * k10_cw * exp((-29) * R_cw)
   with k10_cw = 810000, R_cw = 0.6
236. R_ccw29toC_ccw29: R_ccw29 => C_ccw29
   rate = R_ccw29 * k10_cc * exp((-29) * R_cc)
   with k10_cc = 810000, R_cc = 0.6
237. R_cw30toC_cw30: R_cw30 => C_cw30
   rate = R_cw30 * k10_cw * exp((-30) * R_cw)
   with k10_cw = 810000, R_cw = 0.6
238. R_ccw30toC_ccw30: R_ccw30 => C_ccw30
   rate = R_ccw30 * k10_cc * exp((-30) * R_cc)
   with k10_cc = 810000, R_cc = 0.6
239. R_cw31toC_cw31: R_cw31 => C_cw31
   rate = R_cw31 * k10_cw * exp((-31) * R_cw)
   with k10_cw = 810000, R_cw = 0.6
240. R_ccw31toC_ccw31: R_ccw31 => C_ccw31
   rate = R_ccw31 * k10_cc * exp((-31) * R_cc)
   with k10_cc = 810000, R_cc = 0.6
241. R_cw32toC_cw32: R_cw32 => C_cw32
   rate = R_cw32 * k10_cw * exp((-32) * R_cw)
   with k10_cw = 810000, R_cw = 0.6
242. R_ccw32toC_ccw32: R_ccw32 => C_ccw32
   rate = R_ccw32 * k10_cc * exp((-32) * R_cc)
   with k10_cc = 810000, R_cc = 0.6
243. R_cw33toC_cw33: R_cw33 => C_cw33
   rate = R_cw33 * k10_cw * exp((-33) * R_cw)
   with k10_cw = 810000, R_cw = 0.6
244. R_ccw33toC_ccw33: R_ccw33 => C_ccw33
   rate = R_ccw33 * k10_cc * exp((-33) * R_cc)
   with k10_cc = 810000, R_cc = 0.6
245. R_cw34toC_cw34: R_cw34 => C_cw34
   rate = R_cw34 * k10_cw * exp((-34) * R_cw)
   with k10_cw = 810000, R_cw = 0.6
246. R_ccw34toC_ccw34: R_ccw34 => C_ccw34
   rate = R_ccw34 * k10_cc * exp((-34) * R_cc)
   with k10_cc = 810000, R_cc = 0.6
247. R_cw35toC_cw35: R_cw35 => C_cw35
   rate = R_cw35 * k10_cw * exp((-35) * R_cw)
   with k10_cw = 810000, R_cw = 0.6